Organism: Yersinia pseudotuberculosis serotype O:3 (strain YPIII)

Sub-pathway: 4-amino-4-deoxy-alpha-L-arabinose undecaprenyl phosphate from UDP-4-deoxy-4-formamido-beta-L-arabinose and undecaprenyl phosphate
Step 1 of 2: Undecaprenyl-phosphate 4-deoxy-4-formamido-L-arabinose transferase, gene arnC (YPK_1832), UniProt B1JJ29, EC 2.4.2.53
  UDP-4-deoxy-4-formamido-beta-L-arabinose + di-trans,octa-cis-undecaprenyl phosphate = 4-deoxy-4-formamido-alpha-L-arabinopyranosyl di-trans,octa-cis-undecaprenyl phosphate + UDP [RHEA:27722]
  Location: Cell inner membrane; Multi-pass membrane protein
  Evidence for the pathway: by sequence model
Step 2 of 2: Probable 4-deoxy-4-formamido-L-arabinose-phosphoundecaprenol deformylase ArnD, gene arnD (YPK_1834), UniProt B1JJ31, EC 3.5.1.n3
  4-deoxy-4-formamido-alpha-L-arabinopyranosyl di-trans,octa-cis-undecaprenyl phosphate + H2O = 4-amino-4-deoxy-alpha-L-arabinopyranosyl di-trans,octa-cis-undecaprenyl phosphate + formate [RHEA:27734]
  Evidence for the pathway: by sequence model

Pathway: 4-amino-4-deoxy-alpha-L-arabinose undecaprenyl phosphate biosynthesis (glycolipid biosynthesis) in Yersinia pseudotuberculosis serotype O:3 (strain YPIII).
